Enzyme: ABC-type Mn2+ transporter
EC 7.2.2.5
Class: Translocases > Catalysing the translocation of inorganic cations > Linked to the hydrolysis of a nucleoside triphosphate
Systematic name: ATP phosphohydrolase (ABC-type, Mn2+-importing)
Also called: ABC-type manganese permease complex; manganese-transporting ATPase (ambiguous); ABC-type manganese transporter

[Reaction]
- ATP + H2O + Mn2+-[manganese-binding protein][side 1] = ADP + phosphate + Mn2+[side 2] + [manganese-binding protein][side 1]

[Substrates]
- ATP; H2O; Mn2+-[manganese-binding protein][side 1]

[Products]
- ADP; phosphate; Mn2+[side 2]; [manganese-binding protein][side 1]

[Comment]
- ATP-binding cassette (ABC) type transporter, characterized by the presence of two similar ATP-binding domains. A bacterial enzyme that interacts with an extracytoplasmic substrate binding protein and mediates the import of Mn2+, Zn2+ and iron chelates.

[Orthologs]
- manganese transport system ATP-binding protein (mntA, K11603)
- manganese transport system ATP-binding protein (mntA, K19973)
- manganese/zinc transport system ATP-binding protein (psaB, scaC, K10830)
- manganese/zinc/iron transport system ATP- binding protein (troB, mntB, K11710)

[History]
- EC 7.2.2.5 created 2000 as EC 3.6.3.35, transferred 2018 to EC 7.2.2.5

[References]
- Kuan G et al. Phylogenetic analyses of the ATP-binding constituents of bacterial extracytoplasmic receptor-dependent ABC-type nutrient uptake permeases. Res Microbiol 146:271-8 (1995) PMID:7569321
- Saier MH Jr. Molecular phylogeny as a basis for the classification of transport proteins from bacteria, archaea and eukarya. Adv Microb Physiol 40:81-136 (1998) PMID:9889977
- Novak R et al. Penicillin tolerance genes of Streptococcus pneumoniae: the ABC-type manganese permease complex Psa. Mol Microbiol 29:1285-96 (1998) PMID:9767595
- Kolenbrander PE et al. The adhesion-associated sca operon in Streptococcus gordonii encodes an inducible high-affinity ABC transporter for Mn2+ uptake. J Bacteriol 180:290-5 (1998) PMID:9440518
